Organism: Homo sapiens
Modification: dephosphorylation

Substrates and sites (the sources may list a subunit or partner of the modifying enzyme):
PDHA1: Ser232 [DEPOD, SIGNOR; PMID 14644048, 16436377, 16545080, 7782287]; Ser293 [DEPOD, SIGNOR; PMID 14644048, 16436377, 16545080, 7782287]; Ser300 [DEPOD, SIGNOR; PMID 14644048, 16436377, 16545080, 7782287]
PDHA2: Ser230 [DEPOD; PMID 16436377]; Ser291 [DEPOD; PMID 16436377]; Ser298 [DEPOD; PMID 16436377]

Enzyme: PDP1
Protein name: [Pyruvate dehydrogenase [acetyl-transferring]]-phosphatase 1, mitochondrial